One subsystem of Islam2010_Dehalococcoides_Metabolism (BioModels MODEL1011080003), a genome-scale metabolic model of Dehalococcoides: 41 reactions and 181 genes.

reaction | equation | compartment | EC | gene rule | PMID
adenosylhomocysteinase | S Adenosyl L homocysteine + H2O <-> Adenosine + L Homocysteine | cytosol | 3.3.1.1 | 116 | -
alcohol dehydrogenase ethanol NAD | Ethanol + NAD+ <-> Acetaldehyde + H + Nicotinamide adenine dinucleotide reduced | cytosol | 1.1.1.1 | 27 or 15 | -
alcohol dehydrogenase propanol NAD | NAD+ + Propanol <-> H + Nicotinamide adenine dinucleotide reduced + Propanal | cytosol | 1.1.1.1 | 27 or 15 | -
ATP maintenance requirment | ATP + H2O -> ADP + H + Phosphate | cytosol | 3.6.1.15, 3.6.1.3, 3.6.1.5 | - | -
4 carboxymuconolactone decarboxylase | 2 Carboxy 2 5 dihydro 5 oxofuran 2 acetate + H -> 5 Oxo 4 5 dihydrofuran 2 acetate + CO2 | cytosol | 4.1.1.44 | 39 | -
deoxyguanylate kinase dGMPATP | ATP + dGMP <-> ADP + dGDP | cytosol | 2.7.4.12, 2.7.4.13, 2.7.4.8 | 9 | -
fructose 1 phosphate kinase | ATP + D Fructose 1 phosphate -> ADP + D Fructose 1 6 bisphosphate + H | cytosol | 2.7.1.56 | 355 | -
glycerol 3 phosphate dehydrogenase NAD | sn Glycerol 3 phosphate + NAD+ <-> Dihydroxyacetone phosphate + H + Nicotinamide adenine dinucleotide reduced | cytosol | 1.1.1.94 | 363 | -
glycerol 3 phosphate dehydrogenase NADP | sn Glycerol 3 phosphate + NADP+ <-> Dihydroxyacetone phosphate + H + Nicotinamide adenine dinucleotide phosphate reduced | cytosol | 1.1.1.94 | 363 | -
methylglyoxal synthase | Dihydroxyacetone phosphate -> Methylglyoxal + Phosphate | cytosol | 4.2.3.3 | 30 or 397 | -
guanylate kinase GMPATP | ATP + GMP <-> ADP + GDP | cytosol | 2.7.4.8 | 9 | -
glutamate synthase NADH2 | 2 Oxoglutarate + L Glutamine + H + Nicotinamide adenine dinucleotide reduced -> 2 L Glutamate + NAD+ | cytosol | 1.4.1.14 | 296 or 298 | -
hydroxyacylglutathione hydrolase | H2O + R S Lactoylglutathione -> Reduced glutathione + H + D Lactate | cytosol | 3.1.2.6 | 88 or 205 | -
mercury II reductase | Mercury charged 2 + Nicotinamide adenine dinucleotide phosphate reduced <-> H + Mercury uncharged + NADP+ | cytosol | 1.16.1.1 | 188 | -
NADH dehydrogenase Menaquinone 7 no proton | H + Menaquinone 7 + Nicotinamide adenine dinucleotide reduced -> Menaquinol 7 + NAD+ | cytosol | 1.6.5.3 | (35 and 36 and 37 and 38) or (249 and 250 and 251 and 252 and 253 and 254 and 255 and 256 and 257 and 258 and 259) or 149 or (241 and 242 and 243) or 91 or (185 and 186 and 187) or (391 and 392 and 393 and 394 and 395 and 396) | -
NADH dehydrogenase ubiquinone 8 35 protons | 4.5 H [cytosol] + Nicotinamide adenine dinucleotide reduced [cytosol] + Ubiquinone 8 [cytosol] -> NAD+ [cytosol] + Ubiquinol 8 [cytosol] + 3.5 H [extra_organism] | several | 1.6.5.3 | (35 and 36 and 37 and 38) or (249 and 250 and 251 and 252 and 253 and 254 and 255 and 256 and 257 and 258 and 259) or 149 or (241 and 242 and 243) or 91 or (185 and 186 and 187) or (391 and 392 and 393 and 394 and 395 and 396) | -
NADH dehydrogenase menaquinone 8 2 protons | 3 H [cytosol] + Menaquinone 8 [cytosol] + Nicotinamide adenine dinucleotide reduced [cytosol] -> Menaquinol 8 [cytosol] + NAD+ [cytosol] + 2 H [extra_organism] | several | 1.6.5.3 | (35 and 36 and 37 and 38) or (249 and 250 and 251 and 252 and 253 and 254 and 255 and 256 and 257 and 258 and 259) or 149 or (241 and 242 and 243) or 91 or (185 and 186 and 187) or (391 and 392 and 393 and 394 and 395 and 396) | -
NADH dehydrogenase demethylmenaquinone 8 28 protons | 2 Demethylmenaquinone 8 [cytosol] + 3.8 H [cytosol] + Nicotinamide adenine dinucleotide reduced [cytosol] -> 2 Demethylmenaquinol 8 [cytosol] + NAD+ [cytosol] + 2.8 H [extra_organism] | several | 1.6.5.3 | (35 and 36 and 37 and 38) or (249 and 250 and 251 and 252 and 253 and 254 and 255 and 256 and 257 and 258 and 259) or 149 or (241 and 242 and 243) or 91 or (185 and 186 and 187) or (391 and 392 and 393 and 394 and 395 and 396) | -
Quinone oxidoreductase | H + Nicotinamide adenine dinucleotide phosphate reduced + Ubiquinone 8 -> NADP+ + Ubiquinol 8 | cytosol | 1.6.5.5 | 37 and 187 and 243 | -
nitrite reductase NADH | 4 H + 3 Nicotinamide adenine dinucleotide reduced + Nitrite -> H2O + 3 NAD+ + Ammonium hydroxide | cytosol | 1.7.1.4 | 296 | -
nitrite reductase NADPH | 4 H + 3 Nicotinamide adenine dinucleotide phosphate reduced + Nitrite -> H2O + 3 NADP+ + Ammonium hydroxide | cytosol | 1.7.1.4 | 296 | -
2 Oxobutanoate formate lyase | 2 Oxobutanoate + CoA -> Formate + Propanoyl CoA | cytosol | 2.3.1, 2.3.1.54 | 422 | -
Phosphofructokinase | ATP + D Tagatose 6 phosphate -> ADP + H + D Tagatose 1 6 biphosphate | cytosol | 2.7.1.11 | 355 | -
phosphoglucomutase | D Glucose 1 phosphate <-> D Glucose 6 phosphate | cytosol | 5.4.2.2 | 114 or 120 | -
phosphomannomutase | D Mannose 1 phosphate <-> D Mannose 6 phosphate | cytosol | 5.4.2.8 | 114 or 120 | -
mannose 6 phosphate isomerase | D Mannose 6 phosphate <-> D Fructose 6 phosphate | cytosol | 5.3.1.8 | 113 | -
phosphofructokinase | ATP + D Fructose 6 phosphate -> ADP + D Fructose 1 6 bisphosphate + H | cytosol | 2.7.1.11 | 355 | -
inorganic diphosphatase | H2O + Diphosphate -> H + 2 Phosphate | cytosol | 3.6.1.1 | 55 | -
ribokinase | ATP + D Ribose -> ADP + H + alpha D Ribose 5 phosphate | cytosol | 2.7.1.15 | 178 | -
thioredoxin reductase NADPH | H + Nicotinamide adenine dinucleotide phosphate reduced + Oxidized thioredoxin -> NADP+ + Reduced thioredoxin | cytosol | 1.8.1.9 | 126 | -
Chlorobenzene reductive dechlorination | 8 ferredoxin reduced 24Fe 4S [cytosol] + 4 H [cytosol] + Hexachlorobenzene [extra_organism] -> 8 ferredoxin oxidized 24Fe 4S [cytosol] + 4 Chloride [extra_organism] + 1 4 Dichlorobenzene para Dichlorobenzene [extra_organism] | several | - | (459 or 461 or 463 or 465 or 469 or 471 or 473 or 474 or 426 or 425 or 19 or 439 or 427 or 441 or 503 or 504 or 505 or 453 or 511 or 456 or 40 or 443 or 49 or 445 or 51 or 304 or 507 or 451 or 509 or 458 or 467 or 448 or 478 or 484 or 485 or 486 or 487 or 513 or 514 or 516 or 517 or 528 or 529 or 530 or 531 or 532 or 533 or 534 or 535 or 536 or 537) and (457 or 512 or 462 or 466 or 468 or 472 or 501 or 41 or 499 or 50 or 305 or 440 or 442 or 444 or 502 or 447 or 449 or 450 or 452 or 508 or 510 or 446 or 455 or 460 or 464 or 470 or 388 or 506 or 479 or 482 or 515 or 518 or 519 or 520 or 521 or 522 or 523 or 527 or 538 or 539 or 540 or 541 or 542 or 543 or 544 or 545 or 546 or 547 or 548 or 549) | -
carbon monoxide dehydrogenase | Carbon monoxide CO + 2 ferredoxin oxidized 24Fe 4S + H2O <-> CO2 + 2 ferredoxin reduced 24Fe 4S + 2 H | cytosol | 1.2.99.2 | 171 or 170 or 172 or 174 | -
Chloroethene reductive dechlorination | 8 ferredoxin reduced 24Fe 4S [cytosol] + 4 H [cytosol] + Tetrchloroethene [extra_organism] -> 8 ferredoxin oxidized 24Fe 4S [cytosol] + 4 Chloride [extra_organism] + Ethylene [extra_organism] | several | - | (459 or 461 or 463 or 465 or 469 or 471 or 473 or 474 or 426 or 425 or 19 or 439 or 427 or 441 or 503 or 504 or 505 or 453 or 511 or 456 or 40 or 443 or 49 or 445 or 51 or 304 or 507 or 451 or 509 or 458 or 467 or 448 or 478 or 484 or 485 or 486 or 487 or 513 or 514 or 516 or 517 or 528 or 529 or 530 or 531 or 532 or 533 or 534 or 535 or 536 or 537) and (457 or 512 or 462 or 466 or 468 or 472 or 501 or 41 or 499 or 50 or 305 or 440 or 442 or 444 or 502 or 447 or 449 or 450 or 452 or 508 or 510 or 446 or 455 or 460 or 464 or 470 or 388 or 506 or 479 or 482 or 515 or 518 or 519 or 520 or 521 or 522 or 523 or 527 or 538 or 539 or 540 or 541 or 542 or 543 or 544 or 545 or 546 or 547 or 548 or 549) | -
ferredoxin NADP reductase | 2 ferredoxin reduced 24Fe 4S + H + NADP+ <-> 2 ferredoxin oxidized 24Fe 4S + Nicotinamide adenine dinucleotide phosphate reduced | cytosol | 1.18.1.2 | 11 | -
Ferredoxin hydrogenase | 2 ferredoxin oxidized 24Fe 4S [cytosol] + H2 [extra_organism] <-> 2 ferredoxin reduced 24Fe 4S [cytosol] + 2 H [extra_organism] | several | - | ((44 and 47) or 37 or 187 or 243 or 488) or ((238 and 239 and 240 and 245 and 246) or (20 and 21 and 22 and 23) or 150 or 483) | -
indolepyruvate ferredoxin oxidoreductase | CoA + 2 ferredoxin oxidized 24Fe 4S + Indolepyruvate <-> CO2 + 2 ferredoxin reduced 24Fe 4S + H + S 2 indol 3 yl acetyl CoA | cytosol | - | 269 and 270 | -
indolepyruvate ferredoxin oxidoreductase phenylpyvurate | CoA + 2 ferredoxin oxidized 24Fe 4S + Phenylpyruvate <-> CO2 + 2 ferredoxin reduced 24Fe 4S + H + Phenylacetyl CoA | cytosol | - | 269 and 270 | -
indolepyruvate ferredoxin oxidoreductase hydroxyphenylpyvurate | 3 4 Hydroxyphenyl pyruvate + CoA + 2 ferredoxin oxidized 24Fe 4S <-> 4 Hydroxyphenylacetyl CoA + CO2 + 2 ferredoxin reduced 24Fe 4S + H | cytosol | - | 269 and 270 | -
nitrogenase | 16 ATP + 8 ferredoxin reduced 24Fe 4S + 16 H2O + N2 <-> 16 ADP + 8 ferredoxin oxidized 24Fe 4S + 6 H + H2 + 2 Ammonium + 16 Phosphate | cytosol | 1.18.6.1 | 495 or 489 or 490 or 491 or 492 or 493 or 494 | -
Oxaloacetate decarboxylase | H + Oxaloacetate -> CO2 + Pyruvate | cytosol | 4.1.1.3 | 24 | -
pyruvate carboxylase | ATP + Bicarbonate + Pyruvate -> ADP + H + Oxaloacetate + Phosphate | cytosol | 6.4.1.1 | 24 and 25 | -

Genes: 116, 27, 15, 459, 461, 463, 465, 469, 471, 473, 474, 426, 425, 19, 439, 427, 441, 503, 504, 505, 453, 511, 456, 40, 443, 49, 445, 51, 304, 507, 451, 509, 458, 467, 448, 478, 484, 485, 486, 487, 513, 514, 516, 517, 528, 529, 530, 531, 532, 533, 534, 535, 536, 537, 457, 512, 462, 466, 468, 472, 501, 41, 499, 50, 305, 440, 442, 444, 502, 447, 449, 450, 452, 508, 510, 446, 455, 460, 464, 470, 388, 506, 479, 482, 515, 518, 519, 520, 521, 522, 523, 527, 538, 539, 540, 541, 542, 543, 544, 545, 546, 547, 548, 549, 39, 171, 170, 172, 174, 9, 355, 11, 44, 47, 37, 187, 243, 488, 238, 239, 240, 245, 246, 20, 21, 22, 23, 150, 483, 363, 296, 298, 88, 205, 188, 269, 270, 113, 30, 397, 35, 36, 38, 249, 250, 251, 252, 253, 254, 255, 256, 257, 258, 259, 149, 241, 242, 91, 185, 186, 391, 392, 393, 394, 395, 396, 495, 489, 490, 491, 492, 493, 494, 422, 24, 25, 114, 120, 55, 178, 126

Subsystem: Energy Metabolism